MNXR180636: aci-reductone dioxygenase  [SP:A8IY04_CHLRE]

Reaction: 4-hydroxybenzoate + 2,4'-dihydroxyacetophenone = 2,3-Bis(4-hydroxyphenyl)-1,2-propanediol + O2
Not balanced or not checked.
Compounds:
- 4-hydroxybenzoate (MNXM164; chebi:17879), C7H5O3, charge -1, SMILES O=C([O-])C1=CC=C(O)C=C1
- 2,4'-dihydroxyacetophenone (MNXM734501; chebi:35164), C8H8O3, charge 0, SMILES O=C(CO)C1=CC=C(O)C=C1
- 2,3-Bis(4-hydroxyphenyl)-1,2-propanediol (MNXM6665; keggC:C13634), C15H16O4, charge 0, SMILES OCC(O)(CC1=CC=C(O)C=C1)C1=CC=C(O)C=C1
- O2 (MNXM735438; chebi:15379), O2, charge 0, SMILES O=O

The same reaction in each source database:
- ModelSEED rxn34319 (aci-reductone dioxygenase  [SP:A8IY04_CHLRE]; R_R06889_c; aci-reductone dioxygenase [SP:A8IY04_CHLRE]): O2 + 2,3-Bis(4-hydroxyphenyl)-1,2-propanediol = 3 H+ + 4-Hydroxybenzoate + 4-Hydroxyphenacyl alcohol
